Pathway figure: An overview of the basal ganglia
Paper: Modeling intracellular signaling underlying striatal function in health and disease. Anu G Nair, et al. Prog Mol Biol Transl Sci. ;123:277-304. PMC4120139, F1

Caption: An overview of the basal ganglia. Left: A schematic representation of the striatal micro-circuitry. The main neuron type in the striatum is the medium spiny neuron (MSN), constituting ~95% of striatal neurons. MSNs are the projection neurons from the striatum and receive convergent excitatory glutamatergic input mainly from cortex and thalamus, inhibitory GABAergic input from neighboring MSNs and striatal fast-spiking (FS) and low-threshold spiking (LTS) neurons, cholinergic input from cholinergic interneurons (ACh), and dopaminergic input from substantianigra pars compacta in the midbrain (SNc). Right: an illustration of the basal ganglia macro-circuitry, showing the glutamatergic and dopaminergic afferent inputs to striatum, as well as the projections via the direct, indirect and hyperdirect pathways. Approximately half of the MSNs belong to the direct pathway; they carry dopamine type 1 receptors and project to GPi/SNr. The other MSNs express dopamine type 2 receptors and project to GPe (globus pallidus externa) before reaching basal ganglia output structures. These output structure neurons control the activity levels of (motor) programs in the brain stem and thalamus.
